One subsystem of iSFV_1184, a genome-scale metabolic model of Shigella flexneri 5 str. 8401: 10 reactions and 13 genes.

1. Alanine racemase, EC 5.1.1.1
   L-Alanine ⇌ D-Alanine  (cytosol)
   Genes: dadX or alr

2. D-Amino acid dehydrogenase, EC 1.4.99.1
   D-Alanine + FAD + H2O → FADH2 + Ammonium + Pyruvate  (cytosol)
   Genes: dadA

3. L-alanine transaminase, EC 2.6.1.2
   2-Oxoglutarate + L-Alanine ⇌ L-Glutamate + Pyruvate  (cytosol)
   Genes: SFV_2357 or SFV_2437

4. Aspartate transaminase, EC 2.6.1.1
   2-Oxoglutarate + L-Aspartate ⇌ L-Glutamate + Oxaloacetate  (cytosol)
   Genes: aspC

5. L-asparaginase, EC 3.5.1.38, 3.5.5.4, 3.5.1.1
   L-Asparagine + H2O → L-Aspartate + Ammonium  (periplasm)
   Genes: ansB

6. Valine-pyruvate aminotransferase, EC 2.6.1.66
   3-Methyl-2-oxobutanoate + L-Alanine → Pyruvate + L-Valine  (cytosol)
   Genes: avtA

7. L-asparaginase, EC 3.5.1.38, 3.5.5.4, 3.5.1.1
   L-Asparagine + H2O → L-Aspartate + Ammonium  (cytosol)
   Genes: ansA or ybiK

8. Asparagine synthase (glutamine-hydrolysing), EC 6.3.5.4
   L-Aspartate + ATP + L-Glutamine + H2O → AMP + L-Asparagine + L-Glutamate + H+ + Diphosphate  (cytosol)
   Genes: asnB

9. Asparagine synthetase, EC 6.3.1.1, 6.3.5.4
   L-Aspartate + ATP + Ammonium → AMP + L-Asparagine + H+ + Diphosphate  (cytosol)
   Genes: asnA

10. L-aspartase, EC 4.3.1.1
   L-Aspartate → Fumarate + Ammonium  (cytosol)
   Genes: aspA

Subsystem: Alanine and Aspartate Metabolism